MNXR185143: reaction in the MetaNetX namespace

Reaction: nicotinamide (MNXM216) + (6)-[1,1-(5-adenosylyl-alpha-D-ribose-1,2-di-O-yl)ethyl]-L-lysine residue (MNXM743090) = N(6)-acetyl-L-lysine residue (MNXM726992) + NAD(+) (MNXM8)
Mass and charge balanced.
Compounds:
- nicotinamide (MNXM216; chebi:17154), C6H6N2O, charge 0, SMILES NC(=O)C1=CC=CN=C1
- (6)-[1,1-(5-adenosylyl-alpha-D-ribose-1,2-di-O-yl)ethyl]-L-lysine residue (MNXM743090; chebi:143536), C23H34N7O15P2*2, charge -1, SMILES [*]N[C@@H](CCCC[NH2+]C1(C)O[C@H]2O[C@H](COP(=O)([O-])OP(=O)([O-])OC[C@H]3O[C@@H](N4C=NC5=C4N=CN=C5N)[C@H](O)[C@@H]3O)[C@@H](O)[C@H]2O1)C([*])=O
- N(6)-acetyl-L-lysine residue (MNXM726992; chebi:61930), C8H14N2O2*2, charge 0, SMILES [*]N[C@@H](CCCCNC(C)=O)C([*])=O
- NAD(+) (MNXM8; chebi:57540), C21H26N7O14P2, charge -1, SMILES NC(=O)C1=CC=C[N+]([C@@H]2O[C@H](COP(=O)([O-])OP(=O)([O-])OC[C@H]3O[C@@H](N4C=NC5=C4N=CN=C5N)[C@H](O)[C@@H]3O)[C@@H](O)[C@H]2O)=C1

The same reaction in each source database:
- MetaCyc RXN-19919: a [protein]-N6-acetyl-L-lysine + NAD+ => a [protein]-N6-[1,1-(5-adenosylyl-alpha-D-ribose-1,2-di-O-yl)ethyl]-L-lysine + nicotinamide
- ModelSEED rxn43425: NAD + Tubulin-acetyl-L-lysine = Nicotinamide + a [protein]-N6-[1,1-(5-adenosylyl-alpha-D-ribose-1,2-di-O-yl)ethyl]-L-lysine
